(2E,6E)-farnesyl-diphosphate diphosphate-lyase (cyclizing, tau-cadinol-forming)
KEGG reaction R11838

## Equation
trans,trans-Farnesyl diphosphate + H2O <=> tau-Cadinol + Diphosphate

## Compounds
  H2O (C00001, H2O)
  Diphosphate (C00013, H4P2O7)
  trans,trans-Farnesyl diphosphate (C00448, C15H28O7P2)
  tau-Cadinol (C21695, C15H26O)

## Enzymes
  tau-cadinol synthase (EC 4.2.3.173)

## Cross-references
  RHEA: 54055
